# DeaD regulon

Organism: Escherichia coli K-12 MG1655
Source: RegulonDB 14.5
Regulator type: regulator
Targets: 1 genes (1 activated, 0 repressed, 0 both)

Regulated transcription units and genes:
- ldtD: ldtD, L,D-transpeptidase LdtD
    activator; weak evidence (inferred from direct assay). PMID 36507682
